Organism: Pseudomonas entomophila (strain DSM 28517 / CCUG 61470 / CECT 7985 / L48)

Sub-pathway: UDP from UMP (UMPK route)
Step 1 of 1: Uridylate kinase, gene pyrH (PSEEN4218), UniProt Q1I628, EC 2.7.4.22
  UMP + ATP = UDP + ADP [RHEA:24400]
  Regulation: Inhibited by UTP.
  Location: Cytoplasm
  Function: Catalyzes the reversible phosphorylation of UMP to UDP.
  Evidence for the pathway: by sequence model

Sub-pathway: CTP from UDP
Step 2 of 2: CTP synthase, gene pyrG (PSEEN4202), UniProt Q1I644, EC 6.3.4.2
  UTP + L-glutamine + ATP + H2O = CTP + L-glutamate + ADP + phosphate + 2 H(+) [RHEA:26426]
  L-glutamine + H2O = L-glutamate + NH4(+) [RHEA:15889]
  UTP + NH4(+) + ATP = CTP + ADP + phosphate + 2 H(+) [RHEA:16597]
  Regulation: Allosterically activated by GTP, when glutamine is the substrate; GTP has no effect on the reaction when ammonia is the substrate. The allosteric effector GTP functions by stabilizing the protein conformation that binds the tetrahedral intermediate(s) formed during glutamine hydrolysis. Inhibited by the product CTP, via allosteric rather than competitive inhibition.
  Evidence for the pathway: by sequence model

Pathway: CTP biosynthesis via de novo pathway (pyrimidine metabolism) in Pseudomonas entomophila (strain DSM 28517 / CCUG 61470 / CECT 7985 / L48).
